Background and this work
Transition-metal-free electrochemical cross-electrophile coupling of activated benzyl alcohols and primary alkyl bromides. Guang Chen, et al. Sci Adv. 2026 Jan 02;12(1). PMC13162218, F1

(A) Underdeveloped TM-free XEC strategy. (B) e-XEC of alkyl halides via the SN2 pathway to forge new C(sp3)─C(sp3) bonds. (C) Electrochemical deoxygenative generation of carbanions from activated benzyl alcohols for C─C bond formation via addition or elimination, as well as unexplored substitution pathways. (D) A case study comparing the simplified e-XEC strategy with traditional multistep routes for accessing bioactive azetidines bearing all-carbon quaternary centers. (E) Potential challenges of e-XEC between activated benzyl alcohols and alkyl halides. (F) This work: TM-free e-XEC of activated benzyl alcohols and primary alkyl bromides. FG, functional group; TBBz, 4-tert-butylbenzoyl; AG, activating group; PG, protecting group

Possible Homo sapiens genes, matched automatically to the figure's text: AR, ATM, BOC
